Reaction: CCCP [side 1] = CCCP [side 2]
Mass and charge balanced. Transport between compartments.
Compounds:
- CCCP (MNXM1108232; seedM:cpd08041), C9H4ClN4, charge -1, SMILES N#CC(C#N)=N[N-]C1=CC=CC(Cl)=C1

The same reaction in each source database:
- ModelSEED: CCCP [inside] = CCCP [outside]

Names: carbonylcyanide m-chlorophenylhydrazone export

Source identifiers: ModelSEED rxn41494
MetaNetX MNXR184083
